# Arbekacin (INN)
KEGG drug D07462

Properties:
Formula: C22H44N6O10
Exact mass: 552.3119
Mol weight: 552.62

Efficacy:
Antibacterial, Protein biosynthesis inhibitor

Targets:
30S ribosomal subunit

Pathways of the targets:
Ribosome (ko03010)

Class:
Antibacterial
DG01447  Aminoglycoside antibiotic

Classification:
Anatomical Therapeutic Chemical (ATC) classification > J ANTIINFECTIVES FOR SYSTEMIC USE > J01 ANTIBACTERIALS FOR SYSTEMIC USE > J01G AMINOGLYCOSIDE ANTIBACTERIALS > J01GB Other aminoglycosides > J01GB12 Arbekacin
Drug groups > Antibacterial > DG01447  Aminoglycoside antibiotic > DG00614  Arbekacin
Antimicrobials > Antibacterials > Protein biosynthesis inhibitor > Aminoglycoside

Comment:
ATC code: J01GB12
Chemical structure group: DG00614
Product (DG00614): D01523<JP>

Cross-references:
CAS: 51025-85-5
PubChem: 51091793
ChEBI: 37922
PDB-CCD: 84G[PDBj]
LigandBox: D07462
NIKKAJI: J33.173B
